A compound

[Properties]
  Formula: C7H12NO8P
  Exact mass: 269.0301
  Mol weight: 269.15

[Reactions]
  ATP + N-Acetyl-L-glutamate <=> ADP + this compound (R02649, EC 2.7.2.8)
  N-Acetyl-L-glutamate 5-semialdehyde + Orthophosphate + NADP+ <=> this compound + NADPH + H+ (R03443, EC 1.2.1.38)

[Pathways]
  Arginine biosynthesis (map00220)
  Metabolic pathways (map01100)
  Biosynthesis of secondary metabolites (map01110)
  2-Oxocarboxylic acid metabolism (map01210)
  Biosynthesis of amino acids (map01230)

[Modules]
  Ornithine biosynthesis, glutamate => ornithine (M00028)
  Arginine biosynthesis, glutamate => acetylcitrulline => arginine (M00845)

The compound described above: N-Acetyl-L-glutamate 5-phosphate
KEGG compound C04133
Also called: N-Acetyl-L-glutamyl 5-phosphate

[Cross-references]
  PubChem: 6819
  ChEBI: 16878
  PDB-CCD: X2W[PDBj]
  J-GLOBAL: J37.496B
